# cytosol (part 4 of 4)
Organism: Homo sapiens
Source: ComPPI, location

Members (14595):
RAD51D, RAD52, RAD54L2, RADIL, RADX, RAE1, RAET1E, RAET1G, RAET1L, RAF1, RAI1, RAI14, RAI2, RALA, RALB, RALBP1, RALGAPA1, RALGAPA2, RALGAPB, RALGDS, RALGPS1, RALGPS2, RALYL, RAMAC, RAMP2, RAMP3, RAN, RANBP1, RANBP10, RANBP17, RANBP2, RANBP3, RANBP3L, RANBP6, RANBP9, RANGAP1, RANGRF, RAP1A, RAP1B, RAP1GAP, RAP1GAP2, RAP1GDS1, RAP2A, RAP2B, RAP2C, RAPGEF1, RAPGEF2, RAPGEF3, RAPGEF4, RAPGEF5
RAPGEF6, RAPGEFL1, RAPH1, RAPSN, RARA, RARS1, RARS2, RASA1, RASA2, RASA3, RASA4, RASA4B, RASAL1, RASAL2, RASAL3, RASD1, RASD2, RASEF, RASGEF1A, RASGEF1B, RASGEF1C, RASGRF1, RASGRF2, RASGRP1, RASGRP2, RASGRP3, RASGRP4, RASIP1, RASL10A, RASL10B, RASL11A, RASSF1, RASSF10, RASSF2, RASSF3, RASSF4, RASSF5, RASSF6, RASSF7, RASSF8, RASSF9, RAVER2, RB1CC1, RBAK, RBBP4, RBBP6, RBBP7, RBBP8, RBBP8NL, RBBP9
RBCK1, RBFOX1, RBFOX2, RBFOX3, RBIS, RBKS, RBL2, RBM14, RBM15, RBM15B, RBM19, RBM22, RBM23, RBM24, RBM25, RBM3, RBM38, RBM39, RBM4, RBM41, RBM42, RBM45, RBM46, RBM47, RBM4B, RBM8A, RBMS1, RBMS2, RBMS3, RBMX, RBMX2, RBMXL3, RBP1, RBP2, RBP5, RBP7, RBPJ, RBPMS, RBPMS2, RBSN, RBX1, RC3H1, RC3H2, RCAN1, RCAN2, RCAN3, RCBTB1, RCBTB2, RCC1, RCC1L
RCC2, RCCD1, RCHY1, RCN3, RCOR1, RCOR2, RCSD1, RCVRN, RDH10, RDH11, RDH12, RDH13, RDH14, RDH5, RDM1, RDX, RECQL, RECQL4, RECQL5, REEP1, REEP2, REEP4, REG3A, REG4, REL, RELA, RELB, RELCH, RELL1, RELL2, RELN, REM1, REN, RENBP, REP15, REPS1, REPS2, RER1, RERG, RESF1, REST, RET, RETREG2, RETREG3, REV1, REX1BD, REXO1L1P, REXO2, REXO5, RFC2
RFC3, RFESD, RFFL, RFK, RFLNA, RFLNB, RFPL1, RFPL2, RFPL3, RFPL4A, RFPL4B, RFT1, RFTN1, RFTN2, RFWD3, RFX1, RFX2, RFX3, RFXANK, RGCC, RGL1, RGL2, RGL3, RGL4, RGMA, RGN, RGP1, RGPD1, RGPD2, RGPD3, RGPD4, RGPD6, RGPD8, RGS1, RGS10, RGS11, RGS12, RGS13, RGS14, RGS16, RGS17, RGS18, RGS19, RGS2, RGS20, RGS22, RGS3, RGS4, RGS5, RGS6
RGS7, RGS8, RGS9, RGS9BP, RGSL1, RHBDD3, RHBG, RHEB, RHEBL1, RHOA, RHOB, RHOBTB1, RHOBTB3, RHOC, RHOD, RHOF, RHOG, RHOH, RHOJ, RHOQ, RHOT1, RHOT2, RHOV, RHPN1, RHPN2, RIBC1, RIBC2, RIC1, RIC3, RIC8A, RIC8B, RICTOR, RIDA, RIF1, RIGI, RILP, RILPL1, RILPL2, RIMBP2, RIMBP3, RIMKLA, RIMKLB, RIMOC1, RIMS1, RIMS2, RIMS3, RIN1, RIN2, RIN3, RING1
RINT1, RIOK1, RIOK2, RIOK3, RIOX2, RIPK1, RIPK2, RIPK3, RIPK4, RIPOR1, RIPOR2, RIPOR3, RIPPLY2, RIT2, RITA1, RLBP1, RLIM, RMDN1, RMDN2, RMDN3, RMI1, RMI2, RMND5A, RMND5B, RNASE1, RNASE2, RNASE6, RNASE7, RNASEH1, RNASEH2A, RNASEH2B, RNASEH2C, RNASEL, RNASET2, RND1, RND2, RNF10, RNF11, RNF111, RNF114, RNF115, RNF121, RNF123, RNF125, RNF126, RNF13, RNF130, RNF135, RNF14, RNF141
RNF144A, RNF144B, RNF146, RNF149, RNF151, RNF152, RNF157, RNF166, RNF167, RNF168, RNF169, RNF17, RNF170, RNF180, RNF181, RNF182, RNF183, RNF185, RNF186, RNF187, RNF19A, RNF19B, RNF2, RNF20, RNF207, RNF208, RNF213, RNF214, RNF215, RNF216, RNF217, RNF220, RNF25, RNF26, RNF31, RNF32, RNF34, RNF38, RNF39, RNF4, RNF40, RNF41, RNF44, RNF5, RNF6, RNF7, RNF8, RNFT1, RNFT2, RNGTT
RNH1, RNMT, RNPEPL1, RNPS1, RO60, ROBO1, ROBO2, ROBO3, ROCK1, ROCK2, ROGDI, ROM1, ROPN1, ROPN1B, ROPN1L, RORA, ROS1, RP1, RP1L1, RP2, RP9, RPA2, RPAIN, RPAP1, RPAP2, RPAP3, RPE, RPE65, RPF1, RPGR, RPGRIP1, RPGRIP1L, RPH3A, RPH3AL, RPIA, RPL10, RPL10A, RPL10L, RPL11, RPL12, RPL13, RPL13A, RPL13AP3, RPL14, RPL15, RPL17, RPL18, RPL18A, RPL19, RPL21
RPL22, RPL22L1, RPL23, RPL23A, RPL24, RPL26, RPL26L1, RPL27, RPL27A, RPL28, RPL29, RPL3, RPL30, RPL31, RPL32, RPL34, RPL35, RPL35A, RPL36, RPL36A, RPL36AL, RPL37A, RPL38, RPL39, RPL39L, RPL39P5, RPL3L, RPL4, RPL41, RPL5, RPL6, RPL7, RPL7A, RPL7L1, RPL8, RPL9P8, RPLP0, RPLP0P6, RPLP1, RPLP2, RPN1, RPN2, RPP14, RPP21, RPP25, RPP30, RPP38, RPP40, RPRD1B, RPRD2
RPS10, RPS10P5, RPS11, RPS12, RPS13, RPS14, RPS15, RPS15A, RPS16, RPS17, RPS18, RPS19, RPS19BP1, RPS2, RPS20, RPS21, RPS23, RPS24, RPS25, RPS26, RPS26P11, RPS27, RPS27A, RPS27L, RPS28, RPS29, RPS3, RPS3A, RPS4X, RPS4Y1, RPS4Y2, RPS5, RPS6, RPS6KA1, RPS6KA2, RPS6KA3, RPS6KA4, RPS6KA5, RPS6KA6, RPS6KB1, RPS6KB2, RPS6KC1, RPS6KL1, RPS7, RPS8, RPS9, RPSA, RPTN, RPTOR, RPUSD1
RPUSD2, RRAD, RRAGA, RRAGB, RRAGC, RRAGD, RRAS, RRAS2, RRBP1, RRM1, RRM2, RRM2B, RRN3, RRP1, RRP15, RRP1B, RRP36, RRP8, RRP9, RRS1, RSAD1, RSAD2, RSBN1, RSBN1L, RSKR, RSL1D1, RSL24D1, RSPH1, RSPH10B, RSPH10B2, RSPH14, RSPH3, RSPH6A, RSPH9, RSPO4, RSPRY1, RSRC1, RSRC2, RSU1, RTBDN, RTCB, RTEL1, RTF1, RTL1, RTL10, RTL4, RTL6, RTL9, RTN1, RTN2
RTN4, RTN4IP1, RTN4R, RTN4RL1, RTN4RL2, RTP4, RTP5, RTRAF, RTTN, RUBCN, RUBCNL, RUFY1, RUFY2, RUFY3, RUFY4, RUNDC3A, RUNDC3B, RUNX1, RUNX3, RUSC1, RUSC2, RUSF1, RUVBL1, RUVBL2, RWDD1, RWDD2A, RWDD2B, RWDD3, RWDD4, RYK, RYR1, RYR2, RYR3, S100A1, S100A10, S100A11, S100A12, S100A13, S100A14, S100A16, S100A2, S100A3, S100A4, S100A5, S100A6, S100A7, S100A7A, S100A7L2, S100A8, S100A9
S100B, S100G, S100P, S100PBP, S100Z, S1PR1, S4R302, S4R322, S4R338, S4R381, S4R3U4, S4R410, S4R435, S4R438, SAA1, SAAL1, SACS, SAE1, SAFB2, SAG, SALL1, SALL2, SALL4, SAMD1, SAMD11, SAMD12, SAMD13, SAMD3, SAMD4A, SAMD4B, SAMD8, SAMD9, SAMD9L, SAMHD1, SAMM50, SAMSN1, SAMTOR, SAP130, SAP18, SAP25, SAP30BP, SAPCD1, SAPCD2, SAR1A, SAR1B, SARAF, SARG, SARM1, SARS1, SARS2
SART1, SART3, SASH1, SASH3, SASS6, SAT1, SAT2, SAV1, SAXO1, SAXO2, SAXO5, SAYSD1, SBDS, SBF1, SBF2, SBK1, SBNO1, SBNO2, SBSN, SBSPON, SC5D, SCAF1, SCAF11, SCAF8, SCAMP1, SCAMP2, SCAMP3, SCAMP4, SCAND1, SCAND3, SCAP, SCAPER, SCARA3, SCARB1, SCARB2, SCARF2, SCCPDH, SCEL, SCFD1, SCFD2, SCG2, SCG3, SCG5, SCGN, SCHIP1, SCIN, SCLT1, SCLY, SCML2, SCN1A
SCN3B, SCN4A, SCN5A, SCN8A, SCNN1A, SCNN1B, SCNN1D, SCNN1G, SCO1, SCO2, SCOC, SCP2, SCPEP1, SCRIB, SCRN1, SCRN2, SCRN3, SCTR, SCYL1, SCYL2, SCYL3, SDAD1, SDC2, SDCBP, SDCBP2, SDCCAG8, SDE2, SDF2, SDF4, SDHAF2, SDHAF3, SDHC, SDHD, SDK1, SDR39U1, SDR42E1, SDR9C7, SDS, SDSL, SEC11A, SEC13, SEC14L1, SEC14L2, SEC14L3, SEC14L4, SEC16A, SEC16B, SEC22A, SEC22B, SEC23A
SEC23B, SEC23IP, SEC24A, SEC24B, SEC24C, SEC24D, SEC31A, SEC31B, SEC62, SECTM1, SEH1L, SEL1L2, SELE, SELENBP1, SELENOF, SELENOK, SELENOM, SELENON, SELENOP, SELENOS, SELENOW, SELL, SELP, SEM1, SEMA3A, SEMA3C, SEMA3E, SEMA4A, SEMA4B, SEMA4D, SEMA4F, SEMA5B, SEMA6A, SENP2, SENP5, SENP6, SENP7, SENP8, SEPHS1, SEPHS2, SEPSECS, SEPTIN1, SEPTIN10, SEPTIN11, SEPTIN12, SEPTIN14, SEPTIN2, SEPTIN3, SEPTIN4, SEPTIN5
SEPTIN6, SEPTIN7, SEPTIN8, SEPTIN9, SERAC1, SERBP1, SERF1A, SERF2, SERGEF, SERHL, SERHL2, SERINC1, SERP1, SERPINA1, SERPINA10, SERPINA3, SERPINA5, SERPINB1, SERPINB10, SERPINB11, SERPINB12, SERPINB13, SERPINB2, SERPINB3, SERPINB4, SERPINB5, SERPINB6, SERPINB7, SERPINB8, SERPINB9, SERPIND1, SERPINE1, SERPINE2, SERPING1, SERPINI1, SERTAD2, SERTAD4, SERTM1, SESN1, SESN2, SESN3, SESTD1, SET, SETBP1, SETD1A, SETD1B, SETD2, SETD3, SETD4, SETD5
SETD6, SETDB1, SETDB2, SETMAR, SETSIP, SETX, SEZ6, SF1, SF3A1, SF3A2, SF3A3, SF3B1, SF3B2, SF3B3, SF3B4, SF3B5, SF3B6, SFI1, SFMBT1, SFMBT2, SFN, SFR1, SFRP1, SFRP2, SFRP4, SFSWAP, SFT2D1, SFXN4, SGCB, SGCE, SGF29, SGIP1, SGK1, SGK2, SGK3, SGMS1, SGO1, SGO2, SGPL1, SGSH, SGSM1, SGSM2, SGSM3, SGTA, SGTB, SH2B1, SH2B2, SH2B3, SH2D1A, SH2D1B
SH2D2A, SH2D3A, SH2D3C, SH2D4A, SH2D5, SH3BGR, SH3BGRL, SH3BGRL2, SH3BGRL3, SH3BP1, SH3BP2, SH3BP4, SH3BP5L, SH3D19, SH3D21, SH3GL1, SH3GL2, SH3GL3, SH3GLB1, SH3GLB2, SH3KBP1, SH3PXD2A, SH3PXD2B, SH3RF1, SH3RF2, SH3RF3, SH3TC1, SH3YL1, SHANK1, SHANK2, SHANK3, SHARPIN, SHB, SHC1, SHC2, SHC3, SHC4, SHCBP1, SHCBP1L, SHD, SHE, SHFL, SHISA2, SHISA3, SHISAL1, SHKBP1, SHLD1, SHLD2, SHMT1, SHMT2
SHOC2, SHOX, SHPK, SHQ1, SHROOM1, SHROOM2, SHROOM3, SHTN1, SI, SIAE, SIAH1, SIAH2, SIAH3, SIDT2, SIGIRR, SIGLEC10, SIK1, SIK2, SIKE1, SIN3A, SIN3B, SINHCAF, SIPA1, SIPA1L1, SIPA1L2, SIPA1L3, SIRPA, SIRT1, SIRT2, SIRT3, SIRT4, SIRT5, SIRT6, SIRT7, SIVA1, SIX4, SIX6OS1, SKA1, SKA2, SKA3, SKAP1, SKAP2, SKI, SKIC2, SKIC3, SKIC8, SKIDA1, SKIL, SKOR1, SKP1
SKP2, SLA, SLA2, SLAIN1, SLAIN2, SLAMF7, SLAMF8, SLBP, SLC10A3, SLC11A2, SLC12A1, SLC12A2, SLC12A6, SLC14A1, SLC14A2, SLC15A1, SLC15A3, SLC16A1, SLC16A10, SLC16A4, SLC16A6, SLC16A8, SLC17A5, SLC18A1, SLC18A2, SLC18B1, SLC19A2, SLC19A3, SLC1A4, SLC1A6, SLC20A1, SLC22A17, SLC22A23, SLC22A3, SLC23A1, SLC23A2, SLC23A3, SLC24A1, SLC25A1, SLC25A11, SLC25A15, SLC25A16, SLC25A17, SLC25A19, SLC25A20, SLC25A22, SLC25A24, SLC25A25, SLC25A27, SLC25A3
SLC25A32, SLC25A35, SLC25A36, SLC25A48, SLC25A5, SLC25A6, SLC26A1, SLC26A11, SLC26A2, SLC26A6, SLC27A1, SLC27A2, SLC27A3, SLC27A4, SLC27A5, SLC27A6, SLC29A3, SLC2A1, SLC2A4, SLC2A4RG, SLC2A8, SLC30A1, SLC30A2, SLC30A3, SLC30A4, SLC30A7, SLC30A9, SLC31A2, SLC32A1, SLC33A1, SLC34A1, SLC34A2, SLC34A3, SLC35B1, SLC35B2, SLC35D1, SLC35D3, SLC35E4, SLC35F1, SLC35F6, SLC35G2, SLC36A1, SLC36A3, SLC37A3, SLC38A2, SLC38A3, SLC38A5, SLC38A6, SLC38A7, SLC38A9
SLC39A1, SLC39A10, SLC39A11, SLC39A13, SLC39A14, SLC39A3, SLC39A4, SLC39A5, SLC39A8, SLC3A2, SLC40A1, SLC43A1, SLC43A3, SLC44A2, SLC44A5, SLC46A1, SLC46A3, SLC47A1, SLC48A1, SLC49A4, SLC4A1, SLC4A1AP, SLC4A2, SLC4A7, SLC50A1, SLC51B, SLC52A1, SLC52A2, SLC5A1, SLC5A11, SLC5A3, SLC5A7, SLC66A1, SLC67A1, SLC6A12, SLC6A13, SLC6A15, SLC6A2, SLC6A3, SLC6A4, SLC6A6, SLC7A11, SLC7A5, SLC7A6, SLC7A6OS, SLC8A1, SLC8A3, SLC8B1, SLC9A1, SLC9A3
SLC9A5, SLC9A6, SLC9A7, SLF1, SLF2, SLFN11, SLFN12, SLFN5, SLFNL1, SLIT2, SLITRK4, SLK, SLMAP, SLN, SLU7, SLX1B, SLX4, SLX4IP, SLX9, SMAD1, SMAD2, SMAD3, SMAD4, SMAD5, SMAD6, SMAD7, SMAD9, SMAP1, SMAP2, SMARCA1, SMARCA2, SMARCB1, SMARCC1, SMARCD1, SMARCD3, SMC1A, SMC1B, SMC2, SMC3, SMC4, SMC6, SMCHD1, SMCP, SMCR8, SMG1, SMG5, SMG6, SMG7, SMG9, SMIM17
SMIM20, SMIM3, SMIM5, SMIM8, SMN1, SMNDC1, SMO, SMOX, SMPD1, SMPD2, SMPD4, SMPDL3B, SMPX, SMS, SMTN, SMTNL2, SMU1, SMUG1, SMURF1, SMURF2, SMYD1, SMYD2, SMYD3, SMYD4, SMYD5, SNAI1, SNAP23, SNAP25, SNAP29, SNAP47, SNAP91, SNAPC2, SNAPIN, SNCA, SNCAIP, SNCB, SNCG, SND1, SNED1, SNF8, SNIP1, SNN, SNPH, SNRK, SNRNP200, SNRNP25, SNRNP27, SNRNP40, SNRNP48, SNRNP70
SNRPA, SNRPA1, SNRPB, SNRPB2, SNRPC, SNRPD1, SNRPD2, SNRPD3, SNRPE, SNRPF, SNRPG, SNRPGP15, SNRPN, SNTA1, SNTB1, SNTB2, SNTG1, SNTG2, SNU13, SNUPN, SNURF, SNW1, SNX1, SNX10, SNX11, SNX13, SNX14, SNX15, SNX16, SNX17, SNX18, SNX19, SNX2, SNX20, SNX21, SNX22, SNX24, SNX25, SNX27, SNX29, SNX3, SNX30, SNX31, SNX33, SNX4, SNX5, SNX6, SNX7, SNX8, SNX9
SOBP, SOCS1, SOCS2, SOCS3, SOCS4, SOCS5, SOCS6, SOCS7, SOD1, SOD3, SOHLH1, SOHLH2, SORBS1, SORBS2, SORBS3, SORCS1, SORCS2, SORCS3, SORD, SORT1, SOS1, SOS2, SOWAHA, SOWAHC, SOX10, SOX11, SOX15, SOX2, SOX30, SOX4, SOX7, SOX8, SP100, SP140, SP2, SP4, SP6, SP7, SPA17, SPACA9, SPAG1, SPAG16, SPAG17, SPAG5, SPAG6, SPAG8, SPAG9, SPANXA1, SPANXB1, SPANXC
SPANXD, SPANXN2, SPANXN3, SPANXN4, SPARC, SPART, SPAST, SPATA1, SPATA12, SPATA13, SPATA17, SPATA18, SPATA2, SPATA21, SPATA24, SPATA2L, SPATA3, SPATA31G1, SPATA31H1, SPATA32, SPATA33, SPATA6, SPATA7, SPATA8, SPATC1, SPATC1L, SPATS2, SPATS2L, SPC24, SPC25, SPCS1, SPDL1, SPDYE4, SPECC1, SPECC1L, SPEF1, SPEF2, SPEG, SPEM1, SPG11, SPG21, SPHK1, SPHK2, SPHKAP, SPI1, SPIB, SPICE1, SPIN1, SPIN2A, SPIN2B
SPIN4, SPINDOC, SPINK4, SPINK5, SPINT1, SPINT2, SPIRE1, SPIRE2, SPMIP4, SPMIP5, SPMIP6, SPMIP9, SPNS1, SPNS3, SPOCD1, SPOCK1, SPON1, SPON2, SPOP, SPOPL, SPOUT1, SPPL2A, SPPL2B, SPPL2C, SPPL3, SPR, SPRED1, SPRED2, SPRR1A, SPRR1B, SPRR2A, SPRR2D, SPRR2E, SPRR2G, SPRR3, SPRR4, SPRTN, SPRY1, SPRY2, SPRY3, SPRY4, SPRYD3, SPRYD4, SPRYD7, SPSB1, SPSB2, SPSB3, SPSB4, SPTA1, SPTAN1
SPTB, SPTBN1, SPTBN2, SPTBN4, SPTBN5, SPTLC3, SPTY2D1, SPZ1, SQSTM1, SRA1, SRARP, SRBD1, SRC, SRCAP, SRCIN1, SRD5A3, SREBF1, SREBF2, SREK1IP1, SRFBP1, SRGAP1, SRGAP2, SRGAP2C, SRGAP3, SRGN, SRI, SRM, SRMS, SRP14, SRP19, SRP54, SRP68, SRP72, SRP9, SRPK1, SRPK2, SRPK3, SRPRA, SRPRB, SRPX2, SRR, SRRD, SRRM2, SRRM4, SRRT, SRSF10, SRSF2, SRSF5, SRSF8, SRXN1
SS18, SS18L1, SS18L2, SSB, SSBP2, SSC4D, SSC5D, SSH1, SSH2, SSH3, SSNA1, SSPN, SSR3, SSR4, SSRP1, SSTR2, SSTR3, SSU72, SSUH2, SSX2IP, ST13, ST13P4, ST14, ST3GAL2, ST3GAL5, ST6GALNAC5, ST6GALNAC6, ST7, ST7L, ST8SIA2, STAB1, STAB2, STAC, STAC2, STAC3, STAG1, STAG2, STAM, STAM2, STAMBP, STAMBPL1, STAP1, STARD10, STARD13, STARD3, STARD3NL, STARD4, STARD7, STARD8, STARD9
STAT1, STAT2, STAT3, STAT4, STAT5A, STAT5B, STAT6, STAU1, STAU2, STBD1, STC1, STC2, STEAP2, STEAP3, STEEP1, STH, STIL, STIM1, STIMATE, STING1, STIP1, STK10, STK11, STK11IP, STK16, STK17A, STK17B, STK24, STK25, STK26, STK3, STK31, STK32A, STK32B, STK32C, STK33, STK35, STK36, STK38, STK38L, STK39, STK4, STK40, STKLD1, STMN1, STMN2, STMN3, STMN4, STN1, STOM
STOML1, STOML2, STOML3, STON1, STON2, STOX1, STPG3, STPG4, STRA6, STRA8, STRADA, STRADB, STRAP, STRBP, STRIP1, STRIP2, STRN, STRN3, STRN4, STT3A, STUB1, STX10, STX11, STX12, STX16, STX17, STX19, STX2, STX3, STX4, STX5, STX6, STX7, STX8, STXBP1, STXBP2, STXBP3, STXBP4, STXBP5, STXBP5L, STXBP6, STYX, STYXL1, STYXL2, SUCLG1, SUCO, SUDS3, SUFU, SUGCT, SUGT1
SULF1, SULF2, SULT1A1, SULT1A2, SULT1A3, SULT1A4, SULT1B1, SULT1C2, SULT1C3, SULT1C4, SULT1E1, SULT2A1, SULT2B1, SULT4A1, SUMF2, SUMO1, SUMO2, SUMO3, SUMO4, SUN1, SUN2, SUN5, SUPT3H, SUPT6H, SURF1, SURF4, SURF6, SUSD4, SUSD5, SUSD6, SUV39H2, SV2A, SV2B, SV2C, SVBP, SVEP1, SVIL, SWAP70, SWI5, SWSAP1, SWT1, SYAP1, SYBU, SYCE1, SYCP2, SYCP2L, SYDE1, SYDE2, SYF2, SYK
SYMPK, SYN1, SYN2, SYN3, SYNC, SYNCRIP, SYNDIG1, SYNE1, SYNE2, SYNE4, SYNGAP1, SYNGR1, SYNJ1, SYNJ2, SYNM, SYNPO, SYNPO2, SYNRG, SYP, SYPL1, SYPL2, SYT1, SYT10, SYT11, SYT12, SYT13, SYT14, SYT15, SYT16, SYT17, SYT2, SYT3, SYT4, SYT5, SYT6, SYT7, SYT8, SYT9, SYTL1, SYTL2, SYTL3, SYTL4, SYTL5, SYVN1, SZRD1, SZT2, TAB1, TAB2, TAB3, TAC3
TACC1, TACC2, TACC3, TACSTD2, TADA1, TADA3, TAF10, TAF15, TAF1A, TAF1C, TAF1D, TAF4, TAF5, TAF5L, TAF6, TAF8, TAF9, TAFA2, TAFA5, TAFAZZIN, TAGAP, TAGLN, TAGLN2, TAGLN3, TAL2, TALDO1, TAMALIN, TAMM41, TANC1, TANC2, TANGO2, TANGO6, TANK, TAOK1, TAOK2, TAOK3, TAP1, TAP2, TAPBP, TAPT1, TARBP1, TARBP2, TARS1, TARS2, TARS3, TASL, TASOR, TASOR2, TASP1, TAT
TATDN1, TATDN2, TATDN3, TAX1BP1, TAX1BP3, TBC1D1, TBC1D10A, TBC1D10B, TBC1D10C, TBC1D12, TBC1D13, TBC1D14, TBC1D15, TBC1D16, TBC1D17, TBC1D2, TBC1D21, TBC1D22A, TBC1D22B, TBC1D23, TBC1D24, TBC1D25, TBC1D26, TBC1D2B, TBC1D3, TBC1D30, TBC1D31, TBC1D32, TBC1D3B, TBC1D3C, TBC1D3F, TBC1D3G, TBC1D3H, TBC1D4, TBC1D5, TBC1D7, TBC1D8, TBC1D8B, TBC1D9, TBC1D9B, TBCA, TBCB, TBCC, TBCCD1, TBCD, TBCE, TBCEL, TBCK, TBK1, TBKBP1
TBL1X, TBL1XR1, TBL2, TBL3, TBPL1, TBPL2, TBRG4, TBX15, TBX2, TBX20, TBX3, TBX4, TBX5, TBXA2R, TBXAS1, TC2N, TCAF1, TCAF2, TCAP, TCEA2, TCEA3, TCEAL1, TCEAL2, TCEAL3, TCEAL6, TCEAL9, TCEANC2, TCF12, TCF19, TCF3, TCF4, TCF7, TCF7L1, TCF7L2, TCFL5, TCHH, TCHHL1, TCHP, TCIM, TCIRG1, TCL1B, TCN2, TCOF1, TCP1, TCP11, TCP11L1, TCP11L2, TCTA, TCTE1, TCTN1
TCTN2, TCTN3, TDO2, TDP1, TDP2, TDRD1, TDRD12, TDRD3, TDRD5, TDRD6, TDRD7, TDRD9, TDRKH, TEAD1, TEAD2, TEAD4, TEC, TECPR1, TECPR2, TEDC1, TEDC2, TEK, TEKT1, TEKT2, TEKT3, TEKT4, TEKT5, TELO2, TENM1, TENM4, TENT2, TENT4B, TENT5A, TENT5B, TENT5C, TENT5D, TEP1, TEPSIN, TERB2, TERF2, TERF2IP, TERT, TES, TESC, TESK1, TESK2, TESMIN, TESPA1, TET2, TET3
TEX11, TEX13A, TEX13B, TEX14, TEX261, TEX264, TEX29, TEX35, TEX44, TEX9, TF, TFAP2A, TFAP2D, TFCP2, TFDP1, TFDP2, TFDP3, TFE3, TFEB, TFEC, TFF3, TFG, TFIP11, TFPI, TFPT, TFRC, TGDS, TGFA, TGFB1, TGFB1I1, TGFB2, TGFB3, TGFBR1, TGFBRAP1, TGM1, TGM2, TGM3, TGM4, TGM5, TGM7, TGS1, TH, THADA, THAP1, THAP10, THAP12, THAP5, THAP6, THAP7, THAP8
THBD, THBS1, THBS2, THBS3, THBS4, THEM4, THEM6, THEMIS, THNSL1, THNSL2, THOC1, THOC5, THOC6, THOC7, THOP1, THRA, THRB, THRSP, THSD4, THSD7B, THTPA, THUMPD1, THUMPD3, THY1, THYN1, TIA1, TIAL1, TIAM1, TIAM2, TICAM1, TICAM2, TICRR, TIFA, TIGAR, TIGD4, TIGD6, TIGD7, TIMELESS, TIMM13, TIMM17A, TIMM17B, TIMM23, TIMM8B, TIMM9, TINAG, TINAGL1, TIPARP, TIPIN, TIPRL, TIRAP
TJAP1, TJP1, TJP2, TJP3, TK1, TKFC, TKT, TKTL1, TKTL2, TLCD2, TLDC2, TLE1, TLE3, TLE4, TLK1, TLK2, TLL1, TLN1, TLN2, TLNRD1, TLR2, TLR3, TLR4, TLR5, TLR6, TLR7, TLR9, TM2D2, TM2D3, TM4SF19, TM4SF4, TM6SF1, TM7SF2, TM7SF3, TM9SF3, TMA16, TMBIM1, TMBIM6, TMC6, TMC7, TMC8, TMCC1, TMCC3, TMCO3, TMCO5A, TMED10, TMED2, TMED8, TMEM100, TMEM102
TMEM106B, TMEM107, TMEM108, TMEM109, TMEM120B, TMEM121, TMEM121B, TMEM123, TMEM126A, TMEM127, TMEM129, TMEM131, TMEM131L, TMEM132C, TMEM134, TMEM135, TMEM138, TMEM141, TMEM150A, TMEM160, TMEM161A, TMEM164, TMEM165, TMEM167A, TMEM167B, TMEM169, TMEM17, TMEM175, TMEM177, TMEM181, TMEM182, TMEM184A, TMEM184B, TMEM184C, TMEM186, TMEM187, TMEM192, TMEM205, TMEM209, TMEM214, TMEM218, TMEM222, TMEM223, TMEM230, TMEM231, TMEM234, TMEM241, TMEM245, TMEM248, TMEM25
TMEM255B, TMEM256, TMEM258, TMEM260, TMEM263, TMEM266, TMEM268, TMEM270, TMEM276, TMEM35A, TMEM37, TMEM39A, TMEM39B, TMEM40, TMEM41A, TMEM41B, TMEM44, TMEM45A, TMEM50A, TMEM51, TMEM54, TMEM59, TMEM59L, TMEM63A, TMEM63B, TMEM63C, TMEM67, TMEM68, TMEM74, TMEM79, TMEM86B, TMEM87B, TMEM88, TMEM8B, TMEM9, TMEM94, TMEM97, TMEM9B, TMF1, TMIGD1, TMIGD2, TMOD1, TMOD2, TMOD3, TMOD4, TMPO, TMPRSS2, TMPRSS3, TMPRSS4, TMSB10
TMSB4X, TMSB4Y, TMT1A, TMT1B, TMTC1, TMTC2, TMTC3, TMTC4, TMUB1, TMUB2, TMX1, TMX2, TNFAIP1, TNFAIP2, TNFAIP3, TNFAIP8, TNFAIP8L1, TNFAIP8L2, TNFAIP8L3, TNFRSF10C, TNFRSF10D, TNFRSF11A, TNFRSF12A, TNFRSF13B, TNFRSF14, TNFRSF25, TNFRSF6B, TNFSF10, TNFSF11, TNFSF12, TNFSF13, TNFSF13B, TNFSF15, TNFSF4, TNIK, TNIP1, TNIP2, TNIP3, TNK1, TNK2, TNKS, TNKS1BP1, TNKS2, TNNC1, TNNC2, TNNI1, TNNI2, TNNI3, TNNI3K, TNNT1
TNNT2, TNNT3, TNPO1, TNPO2, TNPO3, TNRC18, TNRC6A, TNRC6B, TNRC6C, TNS1, TNS2, TNS3, TNS4, TNXA, TNXB, TOB1, TOB2, TOE1, TOGARAM1, TOLLIP, TOM1, TOM1L1, TOM1L2, TOMM22, TOMM34, TOMM40, TOMM40L, TOMM5, TOMT, TONSL, TOP1, TOP2A, TOP2B, TOP3B, TOPBP1, TOPORS, TOR1A, TOR1B, TOR3A, TOX4, TP53, TP53AIP1, TP53BP1, TP53BP2, TP53I13, TP53I3, TP53INP1, TP53INP2, TP53RK, TP63
TP73, TPCN1, TPCN2, TPD52, TPD52L1, TPD52L2, TPD52L3, TPGS1, TPH1, TPH2, TPI1, TPK1, TPM1, TPM2, TPM3, TPM4, TPMT, TPP1, TPP2, TPPP, TPPP3, TPR, TPRA1, TPRG1, TPRG1L, TPRKB, TPRN, TPSAB1, TPSB2, TPT1, TPTE, TPTE2, TPX2, TRA2A, TRABD, TRADD, TRAF1, TRAF2, TRAF3, TRAF3IP1, TRAF3IP2, TRAF3IP3, TRAF4, TRAF5, TRAF6, TRAF7, TRAFD1, TRAIP, TRAK1, TRAK2
TRAM2, TRANK1, TRAP1, TRAPPC1, TRAPPC11, TRAPPC12, TRAPPC14, TRAPPC2, TRAPPC2B, TRAPPC2L, TRAPPC3, TRAPPC3L, TRAPPC4, TRAPPC5, TRAPPC6A, TRAPPC8, TRAPPC9, TRARG1, TRDMT1, TRDN, TREH, TRERF1, TREX1, TREX2, TRHDE, TRIAP1, TRIB1, TRIB2, TRIB3, TRIM10, TRIM11, TRIM13, TRIM14, TRIM15, TRIM16, TRIM16L, TRIM17, TRIM2, TRIM21, TRIM22, TRIM23, TRIM25, TRIM26, TRIM27, TRIM29, TRIM3, TRIM31, TRIM32, TRIM33, TRIM34
TRIM35, TRIM36, TRIM37, TRIM38, TRIM39, TRIM4, TRIM40, TRIM41, TRIM42, TRIM43, TRIM44, TRIM45, TRIM46, TRIM47, TRIM48, TRIM49, TRIM49C, TRIM5, TRIM50, TRIM51, TRIM52, TRIM54, TRIM55, TRIM56, TRIM58, TRIM59, TRIM6, TRIM60, TRIM62, TRIM63, TRIM65, TRIM68, TRIM69, TRIM7, TRIM71, TRIM72, TRIM73, TRIM74, TRIM8, TRIM9, TRIML1, TRIML2, TRIO, TRIOBP, TRIP10, TRIP11, TRIP12, TRIP13, TRIP4, TRIP6
TRIT1, TRMO, TRMT1, TRMT10A, TRMT10B, TRMT112, TRMT12, TRMT13, TRMT1L, TRMT2A, TRMT2B, TRMT6, TRMT61A, TRMT61B, TRMT9B, TRNAU1AP, TRNT1, TRO, TROAP, TRPC1, TRPC4, TRPC4AP, TRPC6, TRPM2, TRPM3, TRPM4, TRPV3, TRPV4, TRPV5, TRPV6, TRUB1, TRUB2, TSACC, TSC1, TSC2, TSC22D1, TSC22D2, TSC22D3, TSC22D4, TSEN2, TSG101, TSGA10, TSGA10IP, TSHB, TSKS, TSN, TSNARE1, TSNAX, TSNAXIP1, TSPAN1
TSPAN11, TSPAN12, TSPAN14, TSPAN15, TSPAN17, TSPAN33, TSPAN4, TSPAN6, TSPAN9, TSPO, TSPOAP1, TSPY1, TSPY2, TSPYL1, TSPYL2, TSPYL5, TSPYL6, TSR1, TSR2, TSR3, TSSC4, TSSK1B, TSSK2, TSSK3, TSSK4, TSSK6, TSTD2, TTBK1, TTBK2, TTC1, TTC12, TTC16, TTC17, TTC19, TTC21A, TTC21B, TTC23, TTC23L, TTC27, TTC28, TTC29, TTC3, TTC31, TTC32, TTC33, TTC36, TTC38, TTC39A, TTC4, TTC5
TTC7A, TTC7B, TTC8, TTC9B, TTC9C, TTF1, TTF2, TTI1, TTI2, TTK, TTL, TTLL1, TTLL11, TTLL12, TTLL3, TTLL4, TTLL5, TTLL6, TTLL7, TTN, TTPA, TTPAL, TTR, TTYH3, TUB, TUBA1A, TUBA1B, TUBA1C, TUBA3C, TUBA3D, TUBA3E, TUBA4A, TUBA4B, TUBA8, TUBAL3, TUBB, TUBB1, TUBB2A, TUBB2B, TUBB3, TUBB4A, TUBB4B, TUBB6, TUBB8, TUBD1, TUBE1, TUBG1, TUBG2, TUBGCP2, TUBGCP3
TUBGCP4, TUBGCP5, TUBGCP6, TUFM, TUFT1, TULP1, TULP2, TULP4, TUSC1, TUSC2, TUSC3, TUT1, TUT4, TUT7, TVP23A, TWF1, TWF2, TWIST2, TWSG1, TXK, TXLNA, TXLNB, TXLNG, TXN, TXNDC11, TXNDC16, TXNDC17, TXNDC2, TXNDC9, TXNIP, TXNL1, TXNL4A, TXNL4B, TXNRD1, TXNRD2, TYK2, TYMP, TYMS, TYR, TYRP1, TYSND1, TYW3, TYW5, U2AF1, U2AF1L4, U2AF2, U3KPW2, U3KQ54, U3KQ86, U3KQB3
U3KQG0, U3KQK0, U3KQK1, UACA, UAP1, UAP1L1, UBA1, UBA2, UBA3, UBA5, UBA52, UBA6, UBA7, UBAC1, UBAC2, UBALD1, UBAP1, UBAP2, UBAP2L, UBASH3A, UBASH3B, UBB, UBC, UBD, UBE2A, UBE2B, UBE2C, UBE2D1, UBE2D2, UBE2D3, UBE2D4, UBE2DNL, UBE2E1, UBE2E2, UBE2E3, UBE2F, UBE2G1, UBE2G2, UBE2H, UBE2I, UBE2J1, UBE2J2, UBE2K, UBE2L3, UBE2L6, UBE2M, UBE2N, UBE2NL, UBE2O, UBE2Q1
UBE2Q2, UBE2R2, UBE2S, UBE2T, UBE2U, UBE2V1, UBE2V2, UBE2W, UBE2Z, UBE3A, UBE3B, UBE3C, UBE3D, UBE4A, UBE4B, UBFD1, UBIAD1, UBL3, UBL4A, UBL4B, UBL5, UBL7, UBLCP1, UBN1, UBP1, UBQLN1, UBQLN2, UBQLN4, UBQLNL, UBR1, UBR2, UBR3, UBR4, UBR5, UBR7, UBTD1, UBXN1, UBXN10, UBXN11, UBXN2A, UBXN2B, UBXN4, UBXN6, UBXN7, UCHL1, UCHL3, UCHL5, UCK1, UCK2, UCKL1
UCN2, UCN3, UCP1, UCP2, UCP3, UEVLD, UFC1, UFD1, UFL1, UFM1, UFSP1, UFSP2, UGDH, UGGT1, UGP2, UGT2A1, UGT2A2, UGT2A3, UGT2B10, UGT2B11, UGT2B15, UGT2B4, UGT2B7, UGT3A1, UGT3A2, UGT8, UHMK1, ULBP1, ULBP2, ULK1, ULK2, ULK3, ULK4, UMOD, UMPS, UNC119, UNC119B, UNC13A, UNC13B, UNC13D, UNC45A, UNC45B, UNC5A, UNC5CL, UNC79, UNC80, UNC93B1, UNG, UNK, UNKL
UPB1, UPF1, UPF2, UPF3A, UPF3B, UPK3A, UPK3B, UPK3BL1, UPP1, UPP2, UPRT, UQCC1, UQCC3, UQCC6, UQCRB, UQCRC1, UQCRFS1, UQCRH, UQCRQ, URB1, URB2, URGCP, URI1, URM1, UROC1, UROD, USE1, USF2, USH1C, USH1G, USH2A, USHBP1, USO1, USP1, USP10, USP11, USP12, USP13, USP14, USP15, USP16, USP18, USP19, USP2, USP20, USP21, USP22, USP24, USP25, USP26
USP27X, USP28, USP29, USP3, USP30, USP31, USP32, USP33, USP34, USP36, USP37, USP38, USP39, USP4, USP40, USP43, USP44, USP45, USP46, USP47, USP48, USP49, USP5, USP50, USP51, USP54, USP6, USP6NL, USP7, USP8, USP9X, USP9Y, UTF1, UTP11, UTP14A, UTP14C, UTP15, UTP18, UTP20, UTP23, UTP25, UTP3, UTP6, UTRN, UTS2, UTY, UVRAG, UXS1, UXT, V9GYF9
V9GYG7, V9GYW9, V9HW50, VAC14, VAMP2, VAMP3, VAMP4, VAMP5, VAMP7, VAMP8, VAPA, VAPB, VARS1, VARS2, VASH1, VASH2, VASP, VAT1, VAT1L, VAV1, VAV2, VAV3, VBP1, VCAM1, VCAN, VCF1, VCF2, VCL, VCP, VCPIP1, VCPKMT, VCY1B, VDAC1, VDAC2, VDAC3, VEGFA, VEPH1, VEZT, VGF, VGLL3, VHL, VHLL, VIL1, VILL, VIM, VIPAS39, VIRMA, VLDLR, VMA12, VMA21
VMA22, VMAC, VMP1, VNN2, VOPP1, VPS11, VPS13A, VPS13C, VPS13D, VPS16, VPS18, VPS25, VPS26A, VPS26B, VPS28, VPS29, VPS33A, VPS33B, VPS35, VPS36, VPS37A, VPS37B, VPS37C, VPS37D, VPS39, VPS41, VPS45, VPS4A, VPS4B, VPS50, VPS51, VPS52, VPS53, VPS54, VPS8, VPS9D1, VRK1, VRK2, VRK3, VSIG1, VSIG10, VSNL1, VSTM1, VSTM2L, VSTM4, VSX1, VTA1, VTI1A, VTI1B, VTN
VWA2, VWA3B, VWA5A, VWA5B2, VWA7, VWA8, VWCE, VWDE, VWF, W0Z7M9, W4VSQ8, W4VSQ9, WAPL, WARS1, WARS2, WAS, WASF1, WASF2, WASF3, WASH2P, WASH3P, WASH6P, WASHC1, WASHC2A, WASHC2C, WASHC3, WASHC4, WASHC5, WASL, WBP1, WBP11, WBP1L, WBP2, WBP2NL, WBP4, WDCP, WDFY1, WDFY2, WDFY3, WDFY4, WDPCP, WDR1, WDR11, WDR12, WDR13, WDR17, WDR19, WDR20, WDR24, WDR26
WDR3, WDR31, WDR35, WDR36, WDR37, WDR4, WDR41, WDR43, WDR44, WDR45, WDR45B, WDR46, WDR47, WDR48, WDR5, WDR53, WDR54, WDR55, WDR59, WDR5B, WDR6, WDR62, WDR7, WDR70, WDR73, WDR74, WDR77, WDR81, WDR82, WDR83, WDR86, WDR87, WDR88, WDR89, WDR90, WDR91, WDR97, WDSUB1, WDTC1, WEE1, WFDC2, WHAMM, WHAMMP3, WHR1, WHRN, WIPF1, WIPF2, WIPF3, WIPI1, WIPI2
WIZ, WNK1, WNK2, WNK3, WNK4, WNT1, WNT11, WNT16, WNT2, WNT2B, WNT4, WNT5B, WRAP53, WRAP73, WRN, WRNIP1, WSB1, WSB2, WT1, WTAP, WTIP, WWC1, WWC2, WWC3, WWOX, WWP1, WWP2, WWTR1, X5D2U8, X5D778, X6R3Q3, X6R3R3, X6R4A7, X6R5C5, X6R5P2, X6R7N2, X6R8A1, X6R8K8, X6R8U7, X6R8W7, X6RAB3, X6RAJ1, X6RAY8, X6RLR1, X6RLX0, XAB2, XAF1, XAGE1B, XBP1, XDH
XIAP, XIRP1, XIRP2, XK, XKR6, XKR8, XPC, XPNPEP1, XPNPEP3, XPO1, XPO4, XPO5, XPO6, XPO7, XPOT, XPR1, XRCC2, XRCC3, XRCC4, XRCC5, XRCC6, XRN1, XRN2, XRRA1, XXYLT1, XYLB, XYLT2, YAE1, YAF2, YAP1, YARS1, YARS2, YBX1, YBX2, YBX3, YES1, YIF1A, YIF1B, YIPF3, YIPF4, YIPF5, YIPF6, YJU2B, YKT6, YLPM1, YOD1, YPEL5, YRDC, YTHDC2, YTHDF1
YTHDF2, YTHDF3, YWHAB, YWHAE, YWHAG, YWHAH, YWHAQ, YWHAZ, YY1, YY1AP1, ZAP70, ZAR1, ZBBX, ZBED1, ZBED10P, ZBED2, ZBED3, ZBED4, ZBED5, ZBED6, ZBP1, ZBTB10, ZBTB14, ZBTB2, ZBTB20, ZBTB21, ZBTB24, ZBTB25, ZBTB32, ZBTB33, ZBTB37, ZBTB39, ZBTB4, ZBTB41, ZBTB43, ZBTB45, ZBTB48, ZBTB49, ZBTB5, ZBTB7C, ZBTB8OS, ZC2HC1A, ZC2HC1B, ZC3H10, ZC3H11A, ZC3H12A, ZC3H12C, ZC3H12D, ZC3H13, ZC3H14
ZC3H15, ZC3H3, ZC3H4, ZC3H7A, ZC3H7B, ZC3HAV1, ZC3HAV1L, ZC4H2, ZCCHC10, ZCCHC17, ZCCHC3, ZCCHC7, ZCCHC8, ZCCHC9, ZCWPW2, ZDBF2, ZDHHC1, ZDHHC11, ZDHHC13, ZDHHC15, ZDHHC16, ZDHHC17, ZDHHC18, ZDHHC21, ZDHHC24, ZDHHC5, ZDHHC8, ZDHHC9, ZEB1, ZEB2, ZER1, ZFAND1, ZFAND2B, ZFAND3, ZFAND4, ZFAND5, ZFAND6, ZFC3H1, ZFHX2, ZFHX3, ZFP28, ZFP30, ZFP36, ZFP36L1, ZFP36L2, ZFP37, ZFP41, ZFP42, ZFP62, ZFP64
ZFP69B, ZFP82, ZFP90, ZFPM1, ZFR, ZFTRAF1, ZFYVE1, ZFYVE16, ZFYVE19, ZFYVE21, ZFYVE26, ZFYVE27, ZFYVE28, ZFYVE9, ZG16B, ZGLP1, ZGPAT, ZGRF1, ZHX2, ZIC2, ZIC3, ZIC4, ZIK1, ZIM2, ZKSCAN3, ZKSCAN4, ZKSCAN5, ZKSCAN7, ZKSCAN8, ZMAT2, ZMAT4, ZMIZ1, ZMIZ2, ZMPSTE24, ZMYM1, ZMYM2, ZMYM3, ZMYM4, ZMYM5, ZMYM6, ZMYND10, ZMYND12, ZMYND19, ZNF10, ZNF106, ZNF112, ZNF114, ZNF117, ZNF12, ZNF121
ZNF131, ZNF133, ZNF134, ZNF135, ZNF140, ZNF143, ZNF146, ZNF155, ZNF160, ZNF165, ZNF169, ZNF17, ZNF174, ZNF175, ZNF18, ZNF185, ZNF189, ZNF195, ZNF197, ZNF2, ZNF207, ZNF211, ZNF213, ZNF215, ZNF217, ZNF226, ZNF229, ZNF23, ZNF232, ZNF235, ZNF248, ZNF256, ZNF260, ZNF263, ZNF266, ZNF268, ZNF274, ZNF276, ZNF277, ZNF28, ZNF280D, ZNF282, ZNF296, ZNF3, ZNF30, ZNF302, ZNF317, ZNF318, ZNF320, ZNF321P
ZNF322, ZNF324, ZNF324B, ZNF326, ZNF329, ZNF334, ZNF34, ZNF341, ZNF343, ZNF346, ZNF35, ZNF354A, ZNF354C, ZNF365, ZNF366, ZNF383, ZNF385A, ZNF391, ZNF394, ZNF395, ZNF396, ZNF397, ZNF404, ZNF407, ZNF408, ZNF414, ZNF415, ZNF416, ZNF417, ZNF425, ZNF428, ZNF433, ZNF436, ZNF438, ZNF44, ZNF441, ZNF445, ZNF446, ZNF449, ZNF451, ZNF468, ZNF469, ZNF480, ZNF483, ZNF484, ZNF488, ZNF500, ZNF503, ZNF507, ZNF516
ZNF518A, ZNF521, ZNF526, ZNF528, ZNF530, ZNF534, ZNF536, ZNF541, ZNF543, ZNF546, ZNF549, ZNF550, ZNF557, ZNF559, ZNF567, ZNF569, ZNF572, ZNF573, ZNF575, ZNF578, ZNF582, ZNF586, ZNF593, ZNF596, ZNF598, ZNF599, ZNF600, ZNF605, ZNF608, ZNF609, ZNF613, ZNF614, ZNF616, ZNF618, ZNF619, ZNF620, ZNF621, ZNF622, ZNF623, ZNF624, ZNF626, ZNF638, ZNF641, ZNF646, ZNF655, ZNF658, ZNF658B, ZNF664, ZNF670, ZNF675
ZNF677, ZNF678, ZNF684, ZNF687, ZNF688, ZNF691, ZNF697, ZNF699, ZNF70, ZNF701, ZNF703, ZNF704, ZNF706, ZNF711, ZNF721, ZNF74, ZNF746, ZNF747, ZNF750, ZNF76, ZNF761, ZNF763, ZNF764, ZNF766, ZNF768, ZNF770, ZNF772, ZNF774, ZNF776, ZNF780A, ZNF780B, ZNF783, ZNF79, ZNF791, ZNF792, ZNF793, ZNF80, ZNF800, ZNF804A, ZNF805, ZNF808, ZNF813, ZNF816, ZNF823, ZNF830, ZNF833P, ZNF835, ZNF836, ZNF839, ZNF843
ZNF845, ZNF846, ZNF860, ZNFX1, ZNG1A, ZNG1B, ZNG1C, ZNG1E, ZNG1F, ZNHIT2, ZNHIT3, ZNHIT6, ZNRD2, ZNRF1, ZNRF2, ZPR1, ZRANB1, ZRANB3, ZRSR2, ZRSR2P1, ZSCAN12, ZSCAN2, ZSCAN20, ZSCAN21, ZSCAN22, ZSCAN26, ZSCAN29, ZSCAN30, ZSCAN31, ZSWIM1, ZSWIM2, ZSWIM3, ZSWIM4, ZSWIM5, ZSWIM6, ZSWIM8, ZUP1, ZW10, ZWINT, ZXDC, ZYG11A, ZYG11B, ZYX, ZZEF1, ZZZ3